RME2 (SGD:S000144908)
GO-CAM causal activity model. Organism: Saccharomyces cerevisiae S288C.

Annotated activities:
- RME2 acts in negative regulation of gene expression [direct assay: PMID 21300780]